# Doxycycline fosfatex (USAN)
KEGG drug D03904

Properties
  Formula: (C22H24N2O8)3. P4H3O12. Na
  Exact mass: 1674.3071
  Mol weight: 1675.20

Efficacy
  Antibacterial, Protein biosynthesis inhibitor

Targets
  30S ribosomal subunit

Pathways of the targets
  Ribosome (ko03010)

Interactions
  Drug interaction

Class
  Antibacterial
  DG01197  Tetracycline antibiotic

Classification
  Anatomical Therapeutic Chemical (ATC) classification > A ALIMENTARY TRACT AND METABOLISM > A01 STOMATOLOGICAL PREPARATIONS > A01A STOMATOLOGICAL PREPARATIONS > A01AB Antiinfectives and antiseptics for local oral treatment > A01AB22 Doxycycline
  Anatomical Therapeutic Chemical (ATC) classification > J ANTIINFECTIVES FOR SYSTEMIC USE > J01 ANTIBACTERIALS FOR SYSTEMIC USE > J01A TETRACYCLINES > J01AA Tetracyclines > J01AA02 Doxycycline
  Drug groups > Antibacterial > DG01197  Tetracycline antibiotic > DG00008  Doxycycline
  Antimicrobials > Antibacterials > Protein biosynthesis inhibitor > Tetracycline

Comment
  ATC code: A01AB22 J01AA02
  Chemical structure group: DG00008
  Product (DG00008): D00307<US> D02129<JP/US>

Cross-references
  CAS: 83038-87-3
  PubChem: 47205896
  LigandBox: D03904
